MNXR168319: reaction in the MetaNetX namespace

Reaction: 2-(5Z,8Z,11Z,14Z-eicosatetraenoyl)-glycerol (MNXM1167) + ATP (MNXM3) = H(+) (MNXM1) + ADP (MNXM40333) + 2-(5Z,8Z,11Z,14Z-eicosatetraenoyl)-sn-glycero-3-phosphate (MNXM734173)
Mass and charge balanced.
Compounds:
- 2-(5Z,8Z,11Z,14Z-eicosatetraenoyl)-glycerol (MNXM1167; chebi:52392), C23H38O4, charge 0, SMILES CCCCC/C=C\C/C=C\C/C=C\C/C=C\CCCC(=O)OC(CO)CO
- ATP (MNXM3; chebi:30616), C10H12N5O13P3, charge -4, SMILES NC1=NC=NC2=C1N=CN2[C@@H]1O[C@H](COP(=O)([O-])OP(=O)([O-])OP(=O)([O-])[O-])[C@@H](O)[C@H]1O
- H(+) (MNXM1; mnx:PROTON), H, charge 1, SMILES [H+]
- ADP (MNXM40333; chebi:456216), C10H12N5O10P2, charge -3, SMILES NC1=NC=NC2=C1N=CN2[C@@H]1O[C@H](COP(=O)([O-])OP(=O)([O-])[O-])[C@@H](O)[C@H]1O
- 2-(5Z,8Z,11Z,14Z-eicosatetraenoyl)-sn-glycero-3-phosphate (MNXM734173; chebi:78209), C23H37O7P, charge -2, SMILES CCCCC/C=C\C/C=C\C/C=C\C/C=C\CCCC(=O)O[C@H](CO)COP(=O)([O-])[O-]

The same reaction in each source database:
- Rhea 43316: 2-(5Z,8Z,11Z,14Z-eicosatetraenoyl)-glycerol + ATP = 2-(5Z,8Z,11Z,14Z-eicosatetraenoyl)-sn-glycero-3-phosphate + ADP + H(+)
